Specific molecular mechanism of circEYA3 and Mir-196a-5p/EBF1/IKKB axis in NPC
CircEYA3 aggravates intervertebral disc degeneration through the miR-196a-5p/EBF1 axis and NF-κB signaling. Tianfu Wang, et al. Commun Biol. 2024;7(NA). PMC10981674, F7

The competitive binding of CircEYA3 on miR-196a-5p leads to the modulation of EBF1 expression, consequently disrupting the normal activity of the NF-κB signaling pathway and influencing the progression of IDD

Candidate Homo sapiens genes, from OCR of the figure and alias matching: NFKBIA, CD40, ARHGEF7, ASCC1, H3P40, RELA, CHUK, IKBKB, IKBKG, IKBKE, TBK1, EBF1
